Target: ORMDL3
Organism: Homo sapiens
Identifier: Q8N138
Protein name: ORM1-like protein 3

Regulation collected from pathway and interaction resources:
Signalling regulators without a cited paper, each acts on ORMDL3: TRIM24 [PhosphoPoint]
CREB1 (Cyclic AMP-responsive element-binding protein 1) induces transcription of ORMDL3 [ExTRI, NTNU.Curated; PMID 22546552, 23577138, 24204796]
ETS1 (Protein C-ets-1) induces transcription of ORMDL3 [ENCODE-proximal, ExTRI, NTNU.Curated, PAZAR, DoRothEA confidence D; PMID 22546552]
STAT6 (Signal transducer and activator of transcription 6) induces transcription of ORMDL3 [ExTRI, TRRUST, DoRothEA confidence D; PMID 23461825]
Binding partners, no direction known: EEF1A1 [HPRD, SPIKE; PMID 16169070]; SPTLC1 [BioGRID, HINT; PMID 20182505, 30529276, 33558761, 33558762, 37308477]

Intercellular roles and location: intracellular, transmembrane, transmembrane predicted